Organism: Homo sapiens
Category: Metabolic

Compounds and other labels in the diagram
Ergonovine

Pathway: Ergonovine Drug Metabolism Pathway (SMP0145350)